benzoate fermentation (to acetate and cyclohexane carboxylate)

Organisms with evidence: Syntrophus aciditrophicus, Rhodopseudomonas palustris, Arabidopsis thaliana, Aromatoleum evansii, Rhodopseudomonas palustris CGA009, Thauera aromatica, Pseudomonas putida KT2440, Clostridium kluyveri, Metallosphaera sedula, Clostridium acetobutylicum, Pseudomonas putida, Methylibium petroleiphilum PM1, Clostridium beijerinckii, Pseudomonas simiae, Homo sapiens, Enterococcus faecalis, Cupriavidus necator, Escherichia coli str. K-12 substr. MG1655, Cereibacter sphaeroides, Clostridium acetobutylicum ATCC 824, Saccharomyces cerevisiae, Methanothermococcus thermolithotrophicus, Pyrococcus furiosus
Source: MetaCyc
The source copy stores no step order; order and directions below are inferred from shared metabolites.

Reaction steps:
1. cyclohexane-1-carbonyl-CoA + an oxidized electron-transfer flavoprotein + H+ <=> cyclohex-1-ene-1-carbonyl-CoA + a reduced electron-transfer flavoprotein (EC 1.3.8.11; R282-RXN)
   enzyme: cyclohexane-1-carbonyl-CoA dehydrogenase [Syntrophus aciditrophicus], encoded by SYN_02586 (SYNAS_02210); cofactors: FAD; inhibited by cyclohex-1-ene-1-carbonyl-CoA (competitive)
   enzyme: cyclohexanecarboxyl-CoA dehydrogenase [Rhodopseudomonas palustris], encoded by aliB (O07455)
2. cyclohex-1-ene-1-carbonyl-CoA + an oxidized electron-transfer flavoprotein + H+ <=> cyclohex-1,5-diene-1-carbonyl-CoA + a reduced electron-transfer flavoprotein (EC 1.3.8.10; R265-RXN)
   enzyme: cyclohex-1-ene-1-carbonyl-CoA dehydrogenase [Syntrophus aciditrophicus], encoded by SYN_02587 (SYNAS_02220); cofactors: FAD
3. benzoate + coenzyme A + ATP => benzoyl-CoA + diphosphate + AMP (EC 6.2.1.25; BENZOATE--COA-LIGASE-RXN)
   enzyme: benzoate-CoA ligase [Arabidopsis thaliana], encoded by AT1G65880 (At1g65880)
   enzyme: benzoate-CoA ligase [Azoarcus evansii], encoded by bzda (Q8VUF1), GI:23664434 (Q84HI0)
   enzyme: benzoate-CoA ligase, gene not recorded
   enzyme: benzoate-CoA ligase [Rhodopseudomonas palustris], encoded by badA (Q59760); cofactors: Mg2+; inhibited by benzoyl-CoA; located in cytosol
   enzyme: benzoate-CoA ligase [Rhodopseudomonas palustris], encoded by hbaA (RPA0669)
   enzyme: benzoate-CoA ligase [Thauera aromatica], encoded by bcla (Q8GQN9)
   enzyme: benzoate-CoA ligase, gene not recorded; cofactors: Mn2+, Mg2+
4. benzoyl-CoA + 2 reduced ferredoxin [iron-sulfur] cluster + 2 ATP + 2 H2O => cyclohex-1,5-diene-1-carbonyl-CoA + 2 oxidized ferredoxin [iron-sulfur] cluster + 2 ADP + 2 phosphate (EC 1.3.7.8; 1.3.99.15-RXN)
   enzyme: benzoyl-CoA reductase [Thauera aromatica], encoded by bcrA (O87876) + bcrB (O87875) + bcrC (O87874) + bcrD (O87877); cofactors: a [4Fe-4S] iron-sulfur cluster, Mg2+
   enzyme: benzoyl-CoA reductase [Rhodopseudomonas palustris], encoded by badD (O07460) + badE (O07461) + badF (O07462) + badG (O07463)
   enzyme: benzoyl-CoA reductase [Syntrophus aciditrophicus], encoded by SYN_02587 (SYNAS_02220); cofactors: FAD
5. cyclohex-1,5-diene-1-carbonyl-CoA + H2O <=> 6-hydroxycyclohex-1-ene-1-carbonyl-CoA (EC 4.2.1.100; 4.2.1.100-RXN)
   enzyme: cyclohexa-1,5-diene-1-carboxyl-CoA hydratase, gene not recorded (protein cyclohexa-1,5-diene-1-carboxyl-CoA hydratase subunit)
   enzyme: cyclohexa-1,5-dienecarbonyl-CoA hydratase [Syntrophus aciditrophicus], encoded by bamR (Q2LXU6)
   enzyme: cyclohexa-1,5-diene-1-carboxyl-CoA hydratase [Thauera aromatica], encoded by dch
   follows step 2
6. 6-hydroxycyclohex-1-ene-1-carbonyl-CoA + NAD+ <=> H+ + 6-oxocyclohex-1-ene-1-carbonyl-CoA + NADH (EC 1.1.1.368; HADTHAUERA-RXN)
   enzyme: 6-hydroxycyclohex-1-ene-1-carbonyl-CoA dehydrogenase [Thauera aromatica], encoded by had (O87871); cofactors: Zn2+
7. 6-oxocyclohex-1-ene-1-carbonyl-CoA + H2O <=> 2-hydroxy-6-oxocyclohexane-1-carbonyl-CoA (RXN-15012)
   enzyme: 6-oxocyclohex-1-ene-1-carbonyl-CoA hydrolase [Thauera aromatica], encoded by oah
   enzyme: 6-oxocyclohex-1-ene-1-carbonyl-CoA hydrolase [Syntrophus aciditrophicus], encoded by bamA (SYNAS_30260)
8. 2-hydroxy-6-oxocyclohexane-1-carbonyl-CoA + H2O <=> 3-hydroxypimeloyl-CoA + H+ (RXN-15013)
   enzyme: 6-oxocyclohex-1-ene-1-carbonyl-CoA hydrolase [Thauera aromatica], encoded by oah
   enzyme: 6-oxocyclohex-1-ene-1-carbonyl-CoA hydrolase [Syntrophus aciditrophicus], encoded by bamA (SYNAS_30260)
9. 3-hydroxypimeloyl-CoA + NAD+ <=> H+ + NADH + 3-oxopimeloyl-CoA (EC 1.1.1.259; 1.1.1.259-RXN)
   no enzyme is linked to this step in the database
10. 3-oxopimeloyl-CoA + coenzyme A <=> glutaryl-CoA + acetyl-CoA (EC 2.3.1.-; RXN-8032)
   enzyme: 3-oxopimeloyl-CoA:CoA acetyltransferase [Rhodopseudomonas palustris], encoded by pimB (Q6N3H9)
11. glutaryl-CoA + an oxidized electron-transfer flavoprotein + H+ <=> (E)-glutaconyl-CoA + a reduced electron-transfer flavoprotein (GLUTARYL-COA-DEHYDROG-RXN)
   enzyme: glutaryl-CoA dehydrogenase, encoded by gcdH
   enzyme: glutaryl-CoA dehydrogenase [Pseudomonas putida], encoded by gcdH (Q88RH2); located in cytosol
12. (E)-glutaconyl-CoA + H+ => CO2 + crotonyl-CoA (EC 4.1.1.70; GLUTACONYL-COA-DECARBOXYLASE-RXN)
   enzyme: glutaryl-CoA dehydrogenase, encoded by gcdH
   enzyme: glutaryl-CoA dehydrogenase [Pseudomonas putida], encoded by gcdH (Q88RH2); located in cytosol
13. H2O + crotonyl-CoA <=> (S)-3-hydroxybutanoyl-CoA (EC 4.2.1.150; RXN-11667)
   enzyme: (S)-3-hydroxybutanoyl-CoA hydro-lyase (crotonoyl-CoA-forming), gene not recorded (protein enoyl-CoA hydratase subunit)
   enzyme: crotonase [Clostridium kluyveri], encoded by crt1 (A5N5C7)
   enzyme: crotonyl-CoA hydratase [Metallosphaera sedula], encoded by Msed_0399 (A4YDS4)
   enzyme: (S)-3-hydroxybutanoyl-CoA hydratase, gene not recorded (protein enoyl-CoA hydratase)
   enzyme: 3-hydroxybutyryl-CoA dehydratase [Clostridium acetobutylicum], encoded by crt (CA_C2712); inhibited by crotonyl-CoA
   enzyme: (S)-3-hydroxybutanoyl-CoA dehydrogenase [Pseudomonas putida], encoded by ech
14. (S)-3-hydroxybutanoyl-CoA + NAD+ <=> acetoacetyl-CoA + NADH + H+ (EC 1.1.1.35; RXN-11662)
   enzyme: (S)-3-hydroxybutanoyl-CoA dehydrogeanse [Methylibium petroleiphilum PM1], encoded by mdpX (A2SP28)
   enzyme: (S)-3-hydroxybutyryl-CoA dehydrogenase [Metallosphaera sedula], encoded by Msed_0399 (A4YDS4)
   enzyme: hydroxybutyryl-coA dehydrogenase [Clostridium acetobutylicum], encoded by hbd (CA_C2708)
   enzyme: (S)-3-hydroxybutyryl-CoA dehydrogenase [Clostridium beijerinckii], encoded by hbd (Q8RMI3)
15. acetoacetyl-CoA + coenzyme A <=> 2 acetyl-CoA (EC 2.3.1.16, 2.3.1.9; ACETYL-COA-ACETYLTRANSFER-RXN)
   enzyme: acetyl-CoA C-acetyltransferase [Pseudomonas simiae], encoded by PS417_10515 (A0A1N7U0F8)
   enzyme: acetyl-CoA acetyltransferase [Homo sapiens], encoded by ACAT1 (P24752); activated by Na+ (allosteric), K+ (allosteric)
   enzyme: acetyl-CoA C-acetyltransferase [Enterococcus faecalis], encoded by mvaE (Q9FD70); inhibited by coenzyme A (competitive)
   enzyme: acetyl-CoA acetyltransferase [Clostridium kluyveri], encoded by thlA1 (A5N3I5); cofactors: L-selenomethionine
   enzyme: acetyl-CoA C-acetyltransferase, gene not recorded (protein acetyl-CoA C-acetyltransferase monomer)
   enzyme: acetyl-CoA acetyltransferase [Cupriavidus necator], encoded by phbA (H16_A1438)
   enzyme: acetyl-CoA C-acetyltransferase [Cupriavidus necator], encoded by bktB (H16_A1445)
   enzyme: acetoacetyl-CoA β-ketothiolase [Metallosphaera sedula], encoded by Msed_0656 (A4YEH9)
   enzyme: acetoacetyl-CoA thiolase, gene not recorded
   enzyme: acetyl-CoA acetyltransferase [Escherichia coli], encoded by atoB (b2224); inhibited by acetoacetyl-CoA; located in cytosol
   enzyme: acetyl-CoA acetyltransferase [Cereibacter sphaeroides], encoded by phaA (Q3IZW1)
   enzyme: acetyl-CoA acetyltransferase [Homo sapiens], encoded by ACAT2 (Q9BWD1)
   enzyme: acetyl-CoA acetyltransferase [Clostridium acetobutylicum], encoded by thl (CA_C2873); inhibited by iodoacetamide, 5,5'-dithio-bis-2-nitrobenzoate, coenzyme A (competitive), ATP, butanoyl-CoA; located in cytosol
   enzyme: acetyl-CoA C-acetyltransferase [Methylibium petroleiphilum PM1], encoded by Mpe_A3367 (A2SL81)
   enzyme: acetyl-CoA acetyltransferase [Saccharomyces cerevisiae], encoded by ERG10 (YPL028W); located in cytoplasm
   enzyme: acetyl-CoA acetyltransferase [Arabidopsis thaliana], encoded by AACT2, AACT1
   enzyme: acetyl-CoA acetyltransferase [Methanothermococcus thermolithotrophicus], encoded by mvaE (A0A384E138)
16. phosphate + acetyl-CoA + ADP <=> coenzyme A + acetate + ATP (EC 6.2.1.13; ACETATE--COA-LIGASE-ADP-FORMING-RXN)
   enzyme: acetate-CoA ligase (ADP-forming) [Pyrococcus furiosus], encoded by acdA (PF1540) + acdB (PF1787)
   follows step 10
17. cyclohexane-1-carbonyl-CoA + H2O => cyclohexane-1-carboxylate + coenzyme A + H+ (EC 3.1.2.-; RXN-15010)
   no enzyme is linked to this step in the database

Genes (47): SYN_02586, aliB, SYN_02587, AT1G65880, bzda, badA, GI:23664434, hbaA, bcla, bcrA, bcrB, bcrC, bcrD, badD, badE, badF, badG, bamR, dch, had, oah, bamA, pimB, gcdH, crt1, Msed_0399, crt, ech, mdpX, hbd, PS417_10515, ACAT1, mvaE, thlA1, phbA, bktB, Msed_0656, atoB, phaA, ACAT2, thl, Mpe_A3367, ERG10, AACT2, AACT1, acdA, acdB

Identifier: PWY-7402
Synonyms: benzoic acid fermentation (to acetic acid and cyclohexane carboxylate)
Pathway class: Fermentation
Sub-pathways: benzoyl-CoA degradation II (anaerobic); glutaryl-CoA degradation
Expected taxonomic range: Bacteria
Key reactions: cyclohexanecarboxyl-CoA dehydrogenase; cyclohex-1-ene-1-carbonyl-CoA dehydrogenase; cyclohexa-1,5-diene-1-carboxyl-CoA hydratase
